Pathway: isopentenyl diphosphate biosynthesis via DXP pathway
Organism: Xanthomonas citri pv. citri (strain 306)

Class: Isoprenoid biosynthesis

Sub-pathway: isopentenyl diphosphate from 1-deoxy-D-xylulose 5-phosphate
Step 1 of 6: 1-deoxy-D-xylulose 5-phosphate reductoisomerase, gene dxr (XAC1415), UniProt Q8PML1, EC 1.1.1.267
  1-deoxy-D-xylulose 5-phosphate + NADPH + H(+) => 2-C-methyl-D-erythritol 4-phosphate + NADP(+) [RHEA:13717]
  Cofactors: Mg(2+), Mn(2+)
  Function: Catalyzes the NADPH-dependent rearrangement and reduction of 1-deoxy-D-xylulose-5-phosphate (DXP) to 2-C-methyl-D-erythritol 4-phosphate (MEP).
  Evidence for the pathway: by sequence model
Step 2 of 6: 2-C-methyl-D-erythritol 4-phosphate cytidylyltransferase, gene ispD (XAC1721), UniProt Q8PLR8, EC 2.7.7.60
  2-C-methyl-D-erythritol 4-phosphate + CTP + H(+) = 4-CDP-2-C-methyl-D-erythritol + diphosphate [RHEA:13429]
  Evidence for the pathway: by sequence model
Step 3 of 6: 4-diphosphocytidyl-2-C-methyl-D-erythritol kinase, gene ispE (XAC0948), UniProt Q8PNU1, EC 2.7.1.148
  4-CDP-2-C-methyl-D-erythritol + ATP = 4-CDP-2-C-methyl-D-erythritol 2-phosphate + ADP + H(+) [RHEA:18437]
  Function: Catalyzes the phosphorylation of the position 2 hydroxy group of 4-diphosphocytidyl-2C-methyl-D-erythritol.
  Evidence for the pathway: by sequence model
Step 4 of 6: 2-C-methyl-D-erythritol 2,4-cyclodiphosphate synthase, gene ispF (XAC1722), UniProt Q8PLR7, EC 4.6.1.12
  4-CDP-2-C-methyl-D-erythritol 2-phosphate = 2-C-methyl-D-erythritol 2,4-cyclic diphosphate + CMP [RHEA:23864]
  Cofactors: a divalent metal cation
  Function: Involved in the biosynthesis of isopentenyl diphosphate (IPP) and dimethylallyl diphosphate (DMAPP), two major building blocks of isoprenoid compounds. Catalyzes the conversion of 4-diphosphocytidyl-2-C-methyl-D-erythritol 2-phosphate (CDP-ME2P) to 2-C-methyl-D-erythritol 2,4-cyclodiphosphate (ME-CPP) with a corresponding release of cytidine 5-monophosphate (CMP).
  Evidence for the pathway: by sequence model
Step 5 of 6: 4-hydroxy-3-methylbut-2-en-1-yl diphosphate synthase (flavodoxin), gene ispG (XAC1799), UniProt Q8PLJ8, EC 1.17.7.3
  (2E)-4-hydroxy-3-methylbut-2-enyl diphosphate + oxidized [flavodoxin] + H2O + 2 H(+) = 2-C-methyl-D-erythritol 2,4-cyclic diphosphate + reduced [flavodoxin] [RHEA:43604]
  Cofactors: [4Fe-4S] cluster
  Function: Converts 2C-methyl-D-erythritol 2,4-cyclodiphosphate (ME-2,4cPP) into 1-hydroxy-2-methyl-2-(E)-butenyl 4-diphosphate.
  Evidence for the pathway: by sequence model
Step 6 of 6: 4-hydroxy-3-methylbut-2-enyl diphosphate reductase, gene ispH (XAC1256), UniProt Q8PN17, EC 1.17.7.4
  isopentenyl diphosphate + 2 oxidized [2Fe-2S]-[ferredoxin] + H2O = (2E)-4-hydroxy-3-methylbut-2-enyl diphosphate + 2 reduced [2Fe-2S]-[ferredoxin] + 2 H(+) [RHEA:24488]
  dimethylallyl diphosphate + 2 oxidized [2Fe-2S]-[ferredoxin] + H2O = (2E)-4-hydroxy-3-methylbut-2-enyl diphosphate + 2 reduced [2Fe-2S]-[ferredoxin] + 2 H(+) [RHEA:24825]
  Cofactors: [4Fe-4S] cluster
  Evidence for the pathway: by sequence model
